# Protein phosphatase 1 regulatory subunit 1A (gene PPP1R1A, UniProt Q13522, HMDBP07953, locus 12q13.2); also called I-1, IPP-1, Protein phosphatase inhibitor 1

Organism: Homo sapiens
General function: Involved in phosphoprotein phosphatase inhibitor activity
Specific function: Inhibitor of protein-phosphatase 1. This protein may be important in hormonal control of glycogen metabolism. Hormones that elevate intracellular cAMP increase I-1 activity in many tissues. I-1 activation may impose cAMP control over proteins that are not directly phosphorylated by PKA. Following a rise in intracellular calcium, I-1 is inactivated by calcineurin (or PP2B). Does not inhibit type-2 phosphatases
Domains: DARPP-32 (PF05395)

## Associated metabolites
Calcium; Cyclic AMP

## Gene Ontology
Function: phosphoprotein phosphatase inhibitor activity; phosphatase inhibitor activity; enzyme inhibitor activity; enzyme regulator activity
Process: regulation of biological process; regulation of cellular process; signal transduction; biological regulation

## References
PMID 15489334, PMID 11564868, PMID 8611507